Causal activity model. Organism: Homo sapiens.

1. cytokine activity, enabled by IL9 [PMID 24487305]
   occurs in: extracellular region [PMID 33463482]
   part of: interleukin-9-mediated signaling pathway [PMID 24487305]
   directly positively regulates (+) step 2 (IL9R interleukin-9 receptor activity) [PMID 8193355]
2. interleukin-9 receptor activity, enabled by IL9R [PMID 8193355]
   input: JAK1 [PMID 8756628]
   occurs in: plasma membrane [PMID 18829468]
   part of: interleukin-9-mediated signaling pathway [PMID 8756628]
   directly positively regulates (+) step 6 (IL2RG coreceptor activity) [PMID 18829468]; step 3 (JAK1 protein tyrosine kinase activity) [PMID 8756628]
3. protein tyrosine kinase activity, enabled by JAK1 [PMID 8756628]
   occurs in: extrinsic component of cytoplasmic side of plasma membrane [PMID 8756628]
   part of: interleukin-9-mediated signaling pathway [PMID 8756628]
   directly positively regulates (+) step 5 (STAT1 DNA-binding transcription factor activity) [PMID 9535918]; step 4 (STAT3 DNA-binding transcription factor activity) [PMID 9535918]
4. DNA-binding transcription factor activity, enabled by STAT3 [PMID 9535918]
   occurs in: nucleus [PMID 8756628]
   part of: interleukin-9-mediated signaling pathway [PMID 9535918]
5. DNA-binding transcription factor activity, enabled by STAT1 [PMID 9535918]
   occurs in: nucleus [PMID 9535918]
   part of: interleukin-9-mediated signaling pathway [PMID 9535918]
6. coreceptor activity, enabled by IL2RG [PMID 18829468]
   occurs in: plasma membrane [PMID 18829468]
   part of: interleukin-9-mediated signaling pathway [PMID 18829468]
   directly positively regulates (+) step 7 (JAK3 protein tyrosine kinase activity) [PMID 18829468]
7. protein tyrosine kinase activity, enabled by JAK3 [PMID 18829468]
   occurs in: extrinsic component of cytoplasmic side of plasma membrane [PMID 18829468]
   part of: interleukin-9-mediated signaling pathway [PMID 18829468]
   directly positively regulates (+) step 8 (STAT5A DNA-binding transcription factor activity) [PMID 8580378]
8. DNA-binding transcription factor activity, enabled by STAT5A [PMID 10919676]
   occurs in: nucleus
   part of: interleukin-9-mediated signaling pathway [PMID 10919676]

Gene products: IL2RG, IL9, IL9R, JAK1, JAK3, STAT1, STAT3, STAT5A

Model: IL9-mediated signaling pathway (Human)